Participants:
- 2,4,6-trinitrotoluene: CHEBI:46053; formula C7H5N3O6, charge 0; SMILES Cc1c([N+](=O)[O-])cc([N+](=O)[O-])cc1[N+](=O)[O-]
- NADPH [NADPH(4−)]: CHEBI:57783; formula C21H26N7O17P3, charge -4; SMILES NC(=O)C1=CN([C@@H]2O[C@H](COP(=O)([O-])OP(=O)([O-])OC[C@H]3O[C@@H](n4cnc5c(N)ncnc54)[C@H](OP(=O)([O-])[O-])[C@@H]3O)[C@@H](O)[C@H]2O)C=CC1
- 4-methyl-1,3,5-trinitrocyclohexa-2,4-dien-1-ide: CHEBI:231448; formula C7H6N3O6, charge -1; SMILES CC1=C([N+](=O)[O-])C[C-]([N+](=O)[O-])C=C1[N+](=O)[O-]
- NADP(+) [NADP(3−)]: CHEBI:58349; formula C21H25N7O17P3, charge -3; SMILES NC(=O)c1ccc[n+]([C@@H]2O[C@H](COP(=O)([O-])OP(=O)([O-])OC[C@H]3O[C@@H](n4cnc5c(N)ncnc54)[C@H](OP(=O)([O-])[O-])[C@@H]3O)[C@@H](O)[C@H]2O)c1
Reaction SMILES (left to right): CC1=C([N+](=O)[O-])C=C([N+](=O)[O-])C=C1[N+](=O)[O-].NC(=O)C1=CN([C@@H]2O[C@H](COP(=O)([O-])OP(=O)([O-])OC[C@H]3O[C@@H](N4C=NC5=C4N=CN=C5N)[C@H](OP(=O)([O-])[O-])[C@@H]3O)[C@@H](O)[C@H]2O)C=CC1>>CC1=C([N+](=O)[O-])C[C-]([N+](=O)[O-])C=C1[N+](=O)[O-].NC(=O)C1=CC=C[N+]([C@@H]2O[C@H](COP(=O)([O-])OP(=O)([O-])OC[C@H]3O[C@@H](N4C=NC5=C4N=CN=C5N)[C@H](OP(=O)([O-])[O-])[C@@H]3O)[C@@H](O)[C@H]2O)=C1
Status: approved, chemically balanced.

Enzymes curated in Swiss-Prot (1 proteins, 1 organisms):
- Enterobacter cloacae: onr, Pentaerythritol tetranitrate reductase (P71278; physiological direction left-to-right; experimental; PMID:15184158, PMID:9687442)

Literature: PMID:9687442, PMID:11055918

These participants make up RHEA:80171: 2,4,6-trinitrotoluene + NADPH = 4-methyl-1,3,5-trinitrocyclohexa-2,4-dien-1-ide + NADP(+)
